Organism: Homo sapiens

Complexes listed under this subunit:
- Dermcidin antimicrobial peptide complex: [this subunit] x3 [ComplexPortal, PDB; PMID 23426625, 14755292, 11694882; PDB:2YMK, PDB:2ymk]

Subunit: DCD